Reaction: NADH (MNXM10) + 3-oxohexadecanoyl-CoA (MNXM1104713) + H(+) (MNXM1) = (3R)-hydroxyhexadecanoyl-CoA (MNXM1106167) + NAD(+) (MNXM8)
Mass and charge balanced.
Compounds:
- NADH (MNXM10; chebi:57945), C21H27N7O14P2, charge -2, SMILES NC(=O)C1=CN([C@@H]2O[C@H](COP(=O)([O-])OP(=O)([O-])OC[C@H]3O[C@@H](N4C=NC5=C4N=CN=C5N)[C@H](O)[C@@H]3O)[C@@H](O)[C@H]2O)C=CC1
- 3-oxohexadecanoyl-CoA (MNXM1104713; chebi:57349), C37H60N7O18P3S, charge -4, SMILES CCCCCCCCCCCCCC(=O)CC(=O)SCCNC(=O)CCNC(=O)[C@H](O)C(C)(C)COP(=O)([O-])OP(=O)([O-])OC[C@H]1O[C@@H](N2C=NC3=C2N=CN=C3N)[C@H](O)[C@@H]1OP(=O)([O-])[O-]
- H(+) (MNXM1; mnx:PROTON), H, charge 1, SMILES [H+]
- (3R)-hydroxyhexadecanoyl-CoA (MNXM1106167; chebi:74278), C37H62N7O18P3S, charge -4, SMILES CCCCCCCCCCCCC[C@@H](O)CC(=O)SCCNC(=O)CCNC(=O)[C@H](O)C(C)(C)COP(=O)([O-])OP(=O)([O-])OC[C@H]1O[C@@H](N2C=NC3=C2N=CN=C3N)[C@H](O)[C@@H]1OP(=O)([O-])[O-]
- NAD(+) (MNXM8; chebi:57540), C21H26N7O14P2, charge -1, SMILES NC(=O)C1=CC=C[N+]([C@@H]2O[C@H](COP(=O)([O-])OP(=O)([O-])OC[C@H]3O[C@@H](N4C=NC5=C4N=CN=C5N)[C@H](O)[C@@H]3O)[C@@H](O)[C@H]2O)=C1

The same reaction in each source database:
- BiGG: H+ + Nicotinamide adenine dinucleotide - reduced + 3-Oxohexadecanoyl-CoA = Nicotinamide adenine dinucleotide + 3-hydroxyhexadecanoylcoa
- Rhea: (3R)-hydroxyhexadecanoyl-CoA + NAD(+) = 3-oxohexadecanoyl-CoA + NADH + H(+)

Names: (S)-3-Hydroxyhexadecanoyl-CoA:NAD+ oxidoreductase Fatty acid elongation in mitochondria / Fatty acid metabolism; long-chain-3-hydroxyacyl-CoA dehydrogenase; 3-hydroxyacyl-CoA dehydrogenase
EC numbers: 1.1.1.211 (long-chain-3-hydroxyacyl-CoA dehydrogenase); 1.1.1.35 (3-hydroxyacyl-CoA dehydrogenase)
Source identifiers: BiGG r0714, Rhea 40243
MetaNetX MNXR192519
